Organism: Homo sapiens

Regulation collected from pathway and interaction resources:
1. RUNX2 (Runt-related transcription factor 2) induces transcription of [this gene product] [ExTRI, NTNU.Curated; PMID 16720721, 23675497, 8995235]
2. CEBPD (CCAAT/enhancer-binding protein delta) induces transcription of [this gene product] [ExTRI, NTNU.Curated; PMID 16720721]

Intercellular roles and location: intracellular

Target: NOBOX
Identifier: O60393
Protein name: Homeobox protein NOBOX